AVO1, Avo1p (Saccharomyces cerevisiae S288c)
============================================

Lipid-related gene in the LIPID MAPS Proteome Database (LMP006841). Gene ID 854076. UniProt Q08236.

Synonyms: -
Function: Component of TORC2, which regulates cell cycle-dependent polarization of the actin-cytoskeleton and cell wall integrity. TORC2 controls polarity of the actin cytoskeleton, which is required for orienting the secretory pathway toward discrete growth sites, via the RHO1/PKC1/MAPK cell integrity pathway.
Ptm: Autophosphorylated by TORC2. {ECO:0000269 PubMed:16002396, ECO:0000269 PubMed:17330950, ECO:0000269 PubMed:19779198}.
Similarity: Belongs to the SIN1 family
Similarity: Belongs to the SIN1 family. {ECO:0000305}.
Subcellular Location: Cell membrane {ECO:0000269 PubMed:12631735}; Peripheral membrane protein {ECO:0000269 PubMed:12631735}; Cytoplasmic side {ECO:0000269 PubMed:12631735}. Vacuole membrane {ECO:0000269 PubMed:12631735}; Peripheral membrane protein {ECO:0000269 PubMed:12631735}; Cytoplasmic side {ECO:0000269 PubMed:12631735}.
Subcellular Location: Cell membrane ; Peripheral membrane protein ; Cytoplasmic side . Vacuole membrane ; Peripheral membrane protein ; Cytoplasmic side .
Subunit: The target of rapamycin complex 2 (TORC2) is composed of at least AVO1, AVO2, BIT61, LST8, TOR2 and TSC11. TORC2 likely forms a homodimer. Contrary to TORC1, TORC2 does not bind to and is not sensitive to FKBP-rapamycin. AVO1 is required for TORC2 integrity by tethering AVO2 and TSC11 to the complex. {ECO:0000269 PubMed:12408816, ECO:0000269 PubMed:12631735, ECO:0000269 PubMed:16002396}.
GO function: phosphatidylinositol-4,5-bisphosphate binding (IDA); Ras GTPase binding (ISS)
GO process: establishment or maintenance of actin cytoskeleton polarity (IMP); fungal-type cell wall organization (IPI); negative regulation of Ras protein signal transduction (ISS); regulation of cell growth (IPI); TOR signaling (IC)
GO component: cytoplasm (IPI); plasma membrane (IDA); TORC2 complex (IPI); vacuole (IEA)
Domains: SIN1